delta-tocopherol
Rattus norvegicus, Comparative Toxicogenomics Database, MeSH C479072

Interactions in context:
- [alpha-Tocopherol co-treated with beta-Tocopherol co-treated with gamma-Tocopherol co-treated with delta-tocopherol] affects the reaction [Estradiol affects the expression of CASP3 protein] (PMID 22389237)
- [alpha-Tocopherol co-treated with beta-Tocopherol co-treated with gamma-Tocopherol co-treated with delta-tocopherol] affects the reaction [Estradiol affects the expression of CYP1A1 mRNA] (PMID 22389237)
- [alpha-Tocopherol co-treated with beta-Tocopherol co-treated with gamma-Tocopherol co-treated with delta-tocopherol] affects the reaction [Estradiol affects the expression of ESR1 mRNA] (PMID 22389237)
- [alpha-Tocopherol co-treated with beta-Tocopherol co-treated with gamma-Tocopherol co-treated with delta-tocopherol] affects the reaction [Estradiol affects the expression of ESR1 protein] (PMID 22389237)
- [alpha-Tocopherol co-treated with beta-Tocopherol co-treated with gamma-Tocopherol co-treated with delta-tocopherol] affects the reaction [Estradiol affects the expression of ESR2 mRNA] (PMID 22389237)
- [alpha-Tocopherol co-treated with beta-Tocopherol co-treated with gamma-Tocopherol co-treated with delta-tocopherol] affects the reaction [Estradiol affects the expression of GCLM mRNA] (PMID 22389237)
- [alpha-Tocopherol co-treated with beta-Tocopherol co-treated with gamma-Tocopherol co-treated with delta-tocopherol] affects the reaction [Estradiol affects the expression of GSTM1 mRNA] (PMID 22389237)
- [alpha-Tocopherol co-treated with beta-Tocopherol co-treated with gamma-Tocopherol co-treated with delta-tocopherol] affects the reaction [Estradiol affects the expression of HMOX1 mRNA] (PMID 22389237)
- [alpha-Tocopherol co-treated with beta-Tocopherol co-treated with gamma-Tocopherol co-treated with delta-tocopherol] affects the reaction [Estradiol affects the expression of HMOX1 protein] (PMID 22389237)
- [alpha-Tocopherol co-treated with beta-Tocopherol co-treated with gamma-Tocopherol co-treated with delta-tocopherol] affects the reaction [Estradiol affects the expression of NFE2L2 protein] (PMID 22389237)
- [alpha-Tocopherol co-treated with beta-Tocopherol co-treated with gamma-Tocopherol co-treated with delta-tocopherol] affects the reaction [Estradiol affects the expression of NQO1 mRNA] (PMID 22389237)
- [alpha-Tocopherol co-treated with beta-Tocopherol co-treated with gamma-Tocopherol co-treated with delta-tocopherol] affects the reaction [Estradiol affects the expression of NQO1 protein] (PMID 22389237)
- [alpha-Tocopherol co-treated with beta-Tocopherol co-treated with gamma-Tocopherol co-treated with delta-tocopherol] affects the reaction [Estradiol affects the expression of PCNA protein] (PMID 22389237)
- [alpha-Tocopherol co-treated with beta-Tocopherol co-treated with gamma-Tocopherol co-treated with delta-tocopherol] affects the reaction [Estradiol affects the expression of PPARG mRNA] (PMID 22389237)
- [alpha-Tocopherol co-treated with beta-Tocopherol co-treated with gamma-Tocopherol co-treated with delta-tocopherol] affects the reaction [Estradiol affects the expression of PPARG protein] (PMID 22389237)
- [alpha-Tocopherol co-treated with beta-Tocopherol co-treated with gamma-Tocopherol co-treated with delta-tocopherol] affects the reaction [Estradiol affects the expression of PTGS2 protein] (PMID 22389237)
- [alpha-Tocopherol co-treated with beta-Tocopherol co-treated with gamma-Tocopherol co-treated with delta-tocopherol] affects the reaction [Estradiol affects the expression of UGT1A1 mRNA] (PMID 22389237)

Effects on cell and tissue processes:
- delta-tocopherol results in increased autophagy, in Liver, Hepatocytes, Cell Line, Tumor (PMID 20307493)
